Published model T_Maritima: Carbohydrate Metabolism
Organism: Thermotoga maritima MSB8
3 reactions and 2 genes.
The model file names no subsystems; reactions are grouped by the subsystem or pathway that their identifiers have in BiGG, VMH, KEGG or MetaCyc, so a group may be only a fragment of its pathway.

- H2O + PA6 -> L-Fucose + de-Fuc form of PA6 in the cytoplasm. alpha-fucosidase, cytosol, encoded by TM_0306.
- H2O + keratan sulfate I -> L-Fucose + keratan sulfate I, degradation product 1 in the cytoplasm. alpha-fucosidase, cytosol, encoded by TM_0306.
- alpha D-glucose <-> beta D-glucose in the cytoplasm. aldose 1-epimerase (EC 5.1.3.3), encoded by TM_0282.

Genes: TM_0306, TM_0282